a ganglioside Ac-O-8-GD2(d18:1(4E)) = a ganglioside Ac-O-9-GD2(d18:1(4E))
Rhea reaction RHEA:79719

Left side:
- a ganglioside Ac-O-8-GD2(d18:1(4E)) [N-acetyl-β-D-galactosaminyl-(1→4)-[α-N-acetyl-8-O-acetylneuraminosyl-(2→8)-α-N-acetylneuraminosyl-(2→3)]-β-D-galactosyl-(1→4)-β-D-glucosyl-(1↔1)-ceramide(d18:1(4E))(2−)]: CHEBI:230525; formula C63H103N4O35R, charge -2; SMILES [2*]C(=O)N[C@@H](CO[C@@H]1O[C@H](CO)[C@@H](O[C@@H]2O[C@H](CO)[C@H](O[C@@H]3O[C@H](CO)[C@H](O)[C@H](O)[C@H]3NC(C)=O)[C@H](O[C@]3(C(=O)[O-])C[C@H](O)[C@@H](NC(C)=O)[C@H]([C@H](O)[C@@H](CO)O[C@]4(C(=O)[O-])C[C@H](O)[C@@H](NC(C)=O)[C@H]([C@H](O)[C@@H](CO)OC(C)=O)O4)O3)[C@H]2O)[C@H](O)[C@H]1O)[C@H](O)/C=C/CCCCCCCCCCCCC
Right side:
- a ganglioside Ac-O-9-GD2(d18:1(4E)) [N-acetyl-β-D-galactosaminyl-(1→4)-(α-N-acetyl-9-O-acetylneuraminosyl-(2→8)-α-N-acetylneuraminosyl-(2→3))-β-D-galactosyl-(1→4)-β-D-glucosyl-(1↔1)-ceramide(d18:1(4E))(2−)]: CHEBI:230468; formula C63H103N4O35R, charge -2; SMILES *C(=O)N[C@@H](CO[C@@H]1O[C@H](CO)[C@@H](O[C@@H]2O[C@H](CO)[C@H](O[C@@H]3O[C@H](CO)[C@H](O)[C@H](O)[C@H]3NC(C)=O)[C@H](O[C@]3(C(=O)[O-])C[C@H](O)[C@@H](NC(C)=O)[C@H]([C@H](O)[C@@H](CO)O[C@]4(C(=O)[O-])C[C@H](O)[C@@H](NC(C)=O)[C@H]([C@H](O)[C@H](O)COC(C)=O)O4)O3)[C@H]2O)[C@H](O)[C@H]1O)[C@H](O)/C=C/CCCCCCCCCCCCC
Reaction SMILES (left to right): [2*]C(=O)N[C@@H](CO[C@@H]1O[C@H](CO)[C@@H](O[C@@H]2O[C@H](CO)[C@H](O[C@@H]3O[C@H](CO)[C@H](O)[C@H](O)[C@H]3NC(C)=O)[C@H](O[C@]3(C(=O)[O-])C[C@H](O)[C@@H](NC(C)=O)[C@]([H])([C@H](O)[C@@H](CO)O[C@]4(C(=O)[O-])C[C@H](O)[C@@H](NC(C)=O)[C@]([H])([C@H](O)[C@@H](CO)OC(C)=O)O4)O3)[C@H]2O)[C@H](O)[C@H]1O)[C@H](O)/C=C/CCCCCCCCCCCCC>>*C(=O)N[C@@H](CO[C@@H]1O[C@H](CO)[C@@H](O[C@@H]2O[C@H](CO)[C@H](O[C@@H]3O[C@H](CO)[C@H](O)[C@H](O)[C@H]3NC(C)=O)[C@H](O[C@]3(C(=O)[O-])C[C@H](O)[C@@H](NC(C)=O)[C@]([H])([C@H](O)[C@@H](CO)O[C@]4(C(=O)[O-])C[C@H](O)[C@@H](NC(C)=O)[C@]([H])([C@H](O)[C@H](O)COC(C)=O)O4)O3)[C@H]2O)[C@H](O)[C@H]1O)[C@H](O)/C=C/CCCCCCCCCCCCC
Status: preliminary, chemically balanced.
Comment: This reaction can occur spontaneously
Specific form of: a ganglioside Ac-O-8-GD2 = a ganglioside Ac-O-9-GD2 (RHEA:79647)
